Extrinsic pathway of apoptosis
Molecular Mechanisms of Neonatal Brain Injury. Claire Thornton, et al. Neurol Res Int. 2012;2012:506320. PMC3272851, F3

The extrinsic pathway of apoptosis. Inflammatory cells secrete death receptor ligands which bind to receptors on neurons, oligodendroglial and other receptor-expressing cells, recruiting the death-inducing signalling complex (DISC) and triggering both apoptotic and necroptotic pathways.

Text mining of the figure suggests these Mus musculus genes: Fasl, Fas, act
